EC 3.6.1.65, (d)CTP diphosphatase (SABIO-RK enzyme)
Other names: (d)CTP pyrophosphohydrolase; (d)CTP diphosphohydrolase
Class: Hydrolases > Acting on acid anhydrides > In phosphorous-containing anhydrides

Reactions measured:
- H2O + CTP <-> Diphosphate + CMP
- H2O + dCTP <-> dCMP + Diphosphate
- H2O + 5-Methyl-dCTP <-> Diphosphate + 5-Methyl-dCMP